Reaction catalysed:
- a [peptide]-C-terminal (2S)-2-hydroxyglycine = a [peptide]-C-terminal amide + glyoxylate
Rhea reactions: a [peptide]-C-terminal (2S)-2-hydroxyglycine = a [peptide]-C-terminal amide + glyoxylate (RHEA:20924)
Cofactors recorded on its proteins: Zn(2+) (10), Cu(2+) (7)

Swiss-Prot proteins (10 in 7 organisms):
- Bos taurus (Bovine): PAM (P10731)
- Caenorhabditis elegans: pamn-1 (P83388), pgal-1 (P91268)
- Drosophila melanogaster (Fruit fly): Pal1 (Q9V5E1), Pal2 (Q9W1L5)
- Homo sapiens (Human): PAM (P19021)
- Mus musculus (Mouse): Pam (P97467)
- Rattus norvegicus (Rat): Pam (P14925)
- Xenopus laevis (African clawed frog): pam-a (P08478), pam-b (P12890)

This is EC 4.3.2.5, peptidylamidoglycolate lyase.
Other names: alpha-hydroxyglycine amidating dealkylase
Class: Lyases (EC 4.-.-.-) > Carbon-nitrogen lyases (EC 4.3.-.-) > Lyases acting on amides, amidines, etc (EC 4.3.2.-)
Comments:
- Acts on the product of the reaction catalyzed by EC 1.14.17.3, thus removing a terminal glycine residue and leaving a des-glycine peptide amide.
